Organism: Clostridium kluyveri (strain ATCC 8527 / DSM 555 / NBRC 12016 / NCIMB 10680 / K1)

Sub-pathway: D-alanine from L-alanine
Step 1 of 1: Alanine racemase, gene alr (CKL_3581), UniProt A5N376, EC 5.1.1.1
  L-alanine = D-alanine [RHEA:20249]
  Cofactors: pyridoxal 5'-phosphate
  Function: Catalyzes the interconversion of L-alanine and D-alanine. May also act on other amino acids.
  Evidence for the pathway: by sequence model

Pathway: D-alanine biosynthesis (amino-acid biosynthesis) in Clostridium kluyveri (strain ATCC 8527 / DSM 555 / NBRC 12016 / NCIMB 10680 / K1).
